Organism: Homo sapiens
Source: UbiBrowser, known E3 ligase substrates

Substrates (63):
- AHSG (alpha 2-HS glycoprotein): PMID 29475832
- ASCC2 (activating signal cointegrator 1 complex subunit 2): PMID 22388891
- AURKA (aurora kinase A): PMID 16863506
- AURKB (aurora kinase B): PMID 24658274
- BIRC2 (baculoviral IAP repeat containing 2): PMID 16510124
- BRAF (B-Raf proto-oncogene, serine/threonine kinase): PMID 24658274
- CCDC6 (coiled-coil domain containing 6): PMID 25885523
- CCNE1 (cyclin E1): PMID 14648662
- CCNE2 (cyclin E2): PMID 19084516
- CEBPA (CCAAT enhancer binding protein alpha): PMID 24658274
- CEBPD (CCAAT enhancer binding protein delta): PMID 24658274
- CREB3L1 (cAMP responsive element binding protein 3 like 1): PMID 24658274
- CREB3L2 (cAMP responsive element binding protein 3 like 2): PMID 24658274
- CRY2 (cryptochrome circadian regulator 2): PMID 25855785
- CSF3R (colony stimulating factor 3 receptor): PMID 24658274
- DEK (DEK proto-oncogene): PMID 24658274
- DISC1 (DISC1 scaffold protein): PMID 28727686
- EBNA1BP2 (EBNA1 binding protein 2): PMID 21220517
- ENO1 (enolase 1): PMID 34335983
- HDAC7 (histone deacetylase 7): PMID 34288252
- HIF1A (hypoxia inducible factor 1 subunit alpha): PMID 24658274
- HSF1 (heat shock transcription factor 1): PMID 30284149
- JUN (Jun proto-oncogene, AP-1 transcription factor subunit): PMID 18094723
- JUNB (JunB proto-oncogene, AP-1 transcription factor subunit): PMID 24658274
- KLF10 (KLF transcription factor 10): PMID 29198712
- KLF13 (KLF transcription factor 13): PMID 24658274
- KLF2 (KLF transcription factor 2): PMID 23507969
- KLF5 (KLF transcription factor 5): PMID 20484041
- MCL1 (MCL1 apoptosis regulator, BCL2 family member): PMID 24658274
- MED13 (mediator complex subunit 13): PMID 23322298
- MED13L (mediator complex subunit 13L): PMID 23322298
- MTOR (mechanistic target of rapamycin kinase): PMID 18787170
- MYB (MYB proto-oncogene, transcription factor): PMID 19421138
- MYC (MYC proto-oncogene, bHLH transcription factor): PMID 16131838
- MYCN (MYCN proto-oncogene, bHLH transcription factor): PMID 19111882
- NCOA3 (nuclear receptor coactivator 3): PMID 24658274
- NF1 (neurofibromin 1): PMID 24658274
- NFE2L1 (NFE2 like bZIP transcription factor 1): PMID 24658274
- NFKB2 (nuclear factor kappa B subunit 2): PMID 24658274
- NONO (non-POU domain containing octamer binding): PMID 29150959
- NOTCH1 (notch receptor 1): PMID 18185524
- NR3C1 (nuclear receptor subfamily 3 group C member 1): PMID 24658274
- NRF1 (nuclear respiratory factor 1): PMID 4306233
- PPARGC1A (PPARG coactivator 1 alpha): PMID 24658274
- PSEN1 (presenilin 1): PMID 12354302
- PTPN11 (protein tyrosine phosphatase non-receptor type 11): PMID 34046815
- RCAN1 (regulator of calcineurin 1): PMID 24658274
- RUNX2 (RUNX family transcription factor 2): PMID 30610124
- SHOC2 (SHOC2 leucine rich repeat scaffold protein): PMID 30865892
- SIK2 (salt inducible kinase 2): PMID 32437091
- SNAI1 (snail family transcriptional repressor 1): PMID 30094882
- SOX9 (SRY-box transcription factor 9): PMID 27566146
- SPI1 (Spi-1 proto-oncogene): PMID 33188146
- SREBF1 (sterol regulatory element binding transcription factor 1): PMID 16054087
- SREBF2 (sterol regulatory element binding transcription factor 2): PMID 16054087
- STAT2 (signal transducer and activator of transcription 2): PMID 31843895
- TGIF1 (TGFB induced factor homeobox 1): PMID 24658274
- TOP2A (DNA topoisomerase II alpha): PMID 24658274
- TP53 (tumor protein p53): PMID 31346036
- TP63 (tumor protein p63): PMID 24658274
- XBP1 (X-box binding protein 1): PMID 30783083
- XRCC4 (X-ray repair cross complementing 4): PMID 26774286
- ZEB2 (zinc finger E-box binding homeobox 2): PMID 30783098

E3 family: F-box
E3 ubiquitin ligase: FBXW7 (F-box and WD repeat domain containing 7)
